Shared mitochondrial dysfunction pathways in neonatal Hypoxic‑Ischemic, preterm, and infectious brain injury
Mitochondrial dysfunction in neonatal brain injury: from molecular mechanisms to therapeutic interventions. Chengqian Teng, et al. J Transl Med. 2026;24(NA). PMC13202918, F6

Shared mitochondrial dysfunction pathways in neonatal Hypoxic‑Ischemic, preterm, and infectious brain injury. This figure summarizes the shared and condition‑specific mitochondrial mechanisms underlying hypoxic‑ischemic, preterm, and infectious neonatal brain injury. Diverse primary insults in these three entities converge on common mitochondrial pathways, including disturbed energy metabolism, Ca2 + overload, excessive production of reactive oxygen and nitrogen species, pathological opening of the mitochondrial permeability transition pore, dysregulated mitochondrial dynamics and mitophagy, and mitochondria‑mediated cell death and inflammatory amplification. These processes form a self‑reinforcing cycle in which persistent ROS generation and the accumulation of damaged mitochondria progressively impair neuronal and glial function (created in https://biorender.com.)
